Regulator: triazolopyridazine
Type: chemical
Organism: Homo sapiens
Identifier: CHEBI:48384

Targets:
- triazolopyridazine (chemical) up-regulates the activity of GABA-A (a1-b1-g2) receptor (complex) by chemical activation. PMID 18790874